The Subtilosin (Subtilosin) Family (TC 1.C.84)

Transporter Classification Database family. Class 1: Channels/Pores; subclass 1.C: Pore-Forming Toxins (Proteins and Peptides). Superfamily: Circular Bacterial Bacteriocin (CBB) Superfamily.

Subtilosin A is an antimicrobial peptide produced by Bacillus subtilis. It possesses bactericidal activity against a diverse range of bacteria, including Listeria monocytogenes (Maqueda et al., 2008). Structural studies have found that subtilosin A is posttranslationally modified. It interacts with the lipid head group region of bilayer membranes, and at high concentrations, induces leakage from lipid bilayers. Subtilosin A adopts a partially buried orientation in lipid bilayers, inducing conformational changes in the lipid headgroups and disordering in the hydrophobic regions of bilayers. Lipid perturbation is the consequence of subtilosin A binding to lipid bilayers, which results in membrane permeabilization at high peptide concentrations (Thennarasu et al., 2005). Mutational variants of Subtilosin A with increased hemolytic activity have been isolated (Huang et al., 2009).

The sactibiotic subclass of bacteriocins contain characteristic cysteine sulphur to α-carbon linkages mediated through post-translational modifications. They include subtilosin, thuricinCD, thuricin H, and propionicin F (TC# 1.C.94). Thuricin CD is a narrow spectrum anit-Clostridium difficile sactibiotic. Others target Listeria monocytogenes, Gardnerella vaginalis and other pathogens (Mathur et al. 2015).

The generalized transport reaction believed to be catalyzed by sactibiotics is:

small molecules (in) → small molecules (out)